traumatic acid
Rattus norvegicus, Comparative Toxicogenomics Database, MeSH C509089

Interactions in context:
- ABCB1 protein affects the transport of traumatic acid (PMID 39041788)
- SLC22A6 protein affects the transport of traumatic acid (PMID 39041788)
- SLC22A8 protein affects the transport of traumatic acid (PMID 39041788)
- SLCO4C1 protein affects the transport of traumatic acid (PMID 39041788)
